MNXR155649: Diacylglycerol kinase(16:0/14:0)

Reaction: 1,2-Diacyl-sn-glycerol(16:0/14:0) (MNXM1091510) + ATP (MNXM3) = 1-hexadecanoyl-2-tetradecanoyl-sn-glycerol-3-phosphate (MNXM1093524) + ADP (MNXM40333)
Not balanced or not checked.
Compounds:
- 1,2-Diacyl-sn-glycerol(16:0/14:0) (MNXM1091510; biggM:12dgr160140)
- ATP (MNXM3; chebi:30616), C10H12N5O13P3, charge -4, SMILES NC1=NC=NC2=C1N=CN2[C@@H]1O[C@H](COP(=O)([O-])OP(=O)([O-])OP(=O)([O-])[O-])[C@@H](O)[C@H]1O
- 1-hexadecanoyl-2-tetradecanoyl-sn-glycerol-3-phosphate (MNXM1093524; biggM:pa160140)
- ADP (MNXM40333; chebi:456216), C10H12N5O10P2, charge -3, SMILES NC1=NC=NC2=C1N=CN2[C@@H]1O[C@H](COP(=O)([O-])OP(=O)([O-])[O-])[C@@H](O)[C@H]1O

The same reaction in each source database:
- BiGG DAGK_PALM_MYRS_c (Diacylglycerol kinase(16:0/14:0)): ADP C10H12N5O10P2 + H+ + 1-hexadecanoyl-2-tetradecanoyl-sn-glycerol-3-phosphate = ATP C10H12N5O13P3 + 1,2-Diacyl-sn-glycerol(16:0/14:0)
